Pathway: Epstein-Barr virus infection - Homo sapiens (human)
KEGG pathway hsa05169
Organism: Homo sapiens (human) (Eukaryotes > Animals > Mammals > Primates)
Class: Human Diseases > Infectious disease: viral

Epstein-Barr virus (EBV) is a gamma-herpes virus that widely infects human populations predominantly at an early age but remains mostly asymptomatic. EBV has been linked to a wide spectrum of human malignancies, including nasopharyngeal carcinoma and other hematologic cancers, like Hodgkin's lymphoma, Burkitt's lymphoma (BL), B-cell immunoblastic lymphoma in HIV patients, and posttransplant-associated lymphoproliferative diseases.  EBV has the unique ability to establish life-long latent infection in primary human B lymphocytes. During latent infection, EBV expresses a small subset of genes, including 6 nuclear antigens (EBNA-1, -2, -3A, -3B, -3C, and -LP), 3 latent membrane proteins (LMP-1, -2A, and -2B), 2 small noncoding RNAs (EBER-1 and 2). On the basis of these latent gene expression, three different latency patterns associated with the types of cancers are recognized.

## Interactions and regulation
  Key: -> activation, -| inhibition, => induced expression, =| repressed expression, --- binding, -+- dissociation, ..> indirect effect, -/- lost interaction, ... state change.
  TLR2 -> MYD88
  MYD88 -> IRAK1/IRAK4
  IRAK1/IRAK4 -> TAB1/TAB2
  NFKB1/RELA -+- NFKBIA/NFKBIB/NFKBIE
  NFKB1/RELA => TNF; IL6
  FAS -> FADD
  FADD -> CASP8
  CASP8 -> CASP3; BID
  BID -> BAK1/BAX
  BAK1/BAX -> CYCS (indirect effect)
  CYCS -> APAF1
  APAF1 -> CASP9
  CASP9 -> CASP3
  EIF2AK2 -> FADD
  RIGI -> MAVS
  MAVS -> the complex of TRAF6 + MAP3K7 + TAB1/TAB2; TRAF3
  the complex of TRAF6 + MAP3K7 + TAB1/TAB2 -> CHUK/IKBKB/IKBKG (phosphorylation)
  CHUK/IKBKB/IKBKG phosphorylates NFKBIA/NFKBIB/NFKBIE
  TRAF3 -> the complex of TBK1 + IKBKE
  the complex of TBK1 + IKBKE -> IRF7; IRF3 (phosphorylation)
  IRF3 => IFNA1 group (IFNA1, IFNA2, IFNA4, IFNA5, IFNA6, IFNA7, IFNA8, IFNA10, IFNA13, IFNA14, IFNA16, IFNA17, IFNA21); IFNB1
  IRF7 => IFNA1 group; IFNB1
  IFNA2 group (IFNA1, IFNA2, IFNA4, IFNA5, IFNA6, IFNA7, IFNA8, IFNA10, IFNA13, IFNA14, IFNA16, IFNA17, IFNA21, IFNB1) -> IFNAR1/IFNAR2
  IFNAR1/IFNAR2 -> JAK1; TYK2
  JAK1 -> the complex of STAT1 + STAT2 + IRF9
  the complex of STAT1 + STAT2 + IRF9 => EIF2AK2; OAS1/OAS2/OAS3; IRF7; CXCL10; ISG15
  TYK2 -> the complex of STAT1 + STAT2 + IRF9
  the complex of TAP1/TAP2 + TAPBP --- the complex of PDIA3 + CALR
  the complex of PDIA3 + CALR --- HLA-A group (HLA-A, HLA-B, HLA-C, HLA-E, HLA-F, HLA-G)
  HLA-A group --- B2M
  the complex of SIN3A + SAP30L/SAP30 + CIRSR + NCOR2 + HDAC1/HDAC2 -| RBPJL/RBPJ
  RBPJL/RBPJ => CR2; HES1; FCER2; RUNX3; MYC
  USP7 -> TP53
  TP53 => CDKN1A; GADD45G/GADD45A/GADD45B; BAX; BAK1; DDB2; POLK
  TRAF3/TRAF5 -> PIK3CA group (PIK3CA, PIK3CB, PIK3CD, PIK3R1, PIK3R2, PIK3R3); MAP3K14 (indirect effect)
  MAP3K14 -> CHUK (phosphorylation)
  CHUK -> NFKB2/RELB (phosphorylation)
  NFKB2/RELB => FCER2; ENTPD8/ENTPD1/ENTPD3; CD40; CD44; ITGAL; CD58; ICAM1; VIM; TNFAIP3; BCL2
  PIK3CA group -> Phosphatidylinositol-3,4,5-trisphosphate
  Phosphatidylinositol-3,4,5-trisphosphate -> AKT3/AKT1/AKT2
  NFKB1/RELA => FCER2; ENTPD8/ENTPD1/ENTPD3; CD40; CD44; ITGAL; CD58; ICAM1; VIM; TNFAIP3; BCL2
  MDM2 -| TP53 (ubiquitination)
  TRADD -> MAP3K14 (indirect effect)
  TRADD -> the complex of TRAF6 + TAB1/TAB2 + MAP3K7; the complex of TRAF2 + RIPK1
  the complex of TRAF2 + RIPK1 -> MAP2K3/MAP2K6
  MAP2K3/MAP2K6 -> MAPK14 group (MAPK14, MAPK11, MAPK13, MAPK12) (phosphorylation)
  MAPK14 group -> JUN (phosphorylation)
  JUN => FCER2; ENTPD8/ENTPD1/ENTPD3; CD40; CD44; ITGAL; CD58; ICAM1; VIM; TNFAIP3; BCL2
  MAP3K7 -> CHUK/IKBKB/IKBKG; MAP2K7/MAP2K4 (phosphorylation)
  MAP2K7/MAP2K4 -> MAPK8/MAPK9/MAPK10 (phosphorylation)
  MAPK8/MAPK9/MAPK10 -> JUN (phosphorylation)
  NEDD4 -| LYN; SYK (ubiquitination)
  SYK -> PIK3CA group
  PIK3CA group -> RAC1
  LYN -> PIK3CA group
  JAK3 -> the complex of STAT1 + STAT3
  SKP2 -| CDKN1B (ubiquitination)
  CDKN1B -| the complex of CDK4/CDK6 + CCND1/CCND2/CCND3; the complex of CDK2 + CCNA2 group (CCNA2, CCNA1, CCNE1, CCNE2)
  the complex of CDK2 + CCNA2 group phosphorylates RB1
  RB1 -+- E2F1/E2F2/E2F3
  the complex of CDK4/CDK6 + CCND1/CCND2/CCND3 phosphorylates RB1
  CDKN1A -| the complex of CDK4/CDK6 + CCND1/CCND2/CCND3; the complex of CDK2 + CCNA2 group
  SKP2 -> RB1 (ubiquitination)
  IGH -> LYN; SYK
  SYK -> the complex of BTK + BLNK
  SYK -> SYK (indirect effect)
  the complex of BTK + BLNK -> PLCG2
  PLCG2 -> D-myo-Inositol 1,4,5-trisphosphate
  LYN -> the complex of BTK + BLNK
  LYN -> LYN (indirect effect)

## Genes
  AKT3 (10000): AKT serine/threonine kinase 3 [K04456; EC 2.7.11.1]
  BCL2L11 (10018): BCL2 like 11 [K16341]
  CDK2 (1017): cyclin dependent kinase 2 [K02206; EC 2.7.11.22]
  CDK4 (1019): cyclin dependent kinase 4 [K02089; EC 2.7.11.22]
  CDK6 (1021): cyclin dependent kinase 6 [K02091; EC 2.7.11.22]
  PSMD14 (10213): proteasome 26S subunit, non-ATPase 14 [K03030]
  CDKN1A (1026): cyclin dependent kinase inhibitor 1A [K06625]
  CDKN1B (1027): cyclin dependent kinase inhibitor 1B [K06624]
  IGH (102723407): immunoglobulin heavy variable 4-38-2-like [K06856]
  IRF9 (10379): interferon regulatory factor 9 [K04693]
  TAB1 (10454): TGF-beta activated kinase 1 (MAP3K7) binding protein 1 [K04403]
  GADD45G (10912): growth arrest and DNA damage inducible gamma [K04402]
  P3R3URF-PIK3R3 (110117499): P3R3URF-PIK3R3 readthrough [K02649]
  ADRM1 (11047): ADRM1 26S proteasome ubiquitin receptor [K06691]
  RBPJL (11317): recombination signal binding protein for immunoglobulin kappa J region like [K06053]
  CHUK (1147): component of inhibitor of nuclear factor kappa B kinase complex [K04467; EC 2.7.11.10]
  CR2 (1380): complement C3d receptor 2 [K04012]
  MAPK14 (1432): mitogen-activated protein kinase 14 [K04441; EC 2.7.11.24]
  DDB2 (1643): damage specific DNA binding protein 2 [K10140]
  GADD45A (1647): growth arrest and DNA damage inducible alpha [K04402]
  E2F1 (1869): E2F transcription factor 1 [K06620, K17454]
  E2F2 (1870): E2F transcription factor 2 [K09389]
  E2F3 (1871): E2F transcription factor 3 [K06620]
  AKT1 (207): AKT serine/threonine kinase 1 [K04456; EC 2.7.11.1]
  AKT2 (208): AKT serine/threonine kinase 2 [K04456; EC 2.7.11.1]
  FCER2 (2208): Fc epsilon receptor II [K06468]
  SNW1 (22938): SNW domain containing 1 [K06063]
  TAB2 (23118): TGF-beta activated kinase 1 (MAP3K7) binding protein 2 [K04404]
  RIGI (23586): RNA sensor RIG-I [K12646; EC 5.6.2.6]
  SIN3A (25942): SIN3 transcription regulator family member A [K11644]
  TBK1 (29110): TANK binding kinase 1 [K05410; EC 2.7.11.10]
  PDIA3 (2923): protein disulfide isomerase family A member 3 [K08056; EC 5.3.4.1]
  BLNK (29760): B cell linker [K07371]
  HDAC1 (3065): histone deacetylase 1 [K06067; EC 3.5.1.98]
  HDAC2 (3066): histone deacetylase 2 [K06067; EC 3.5.1.98]
  HLA-A (3105): major histocompatibility complex, class I, A [K06751]
  HLA-B (3106): major histocompatibility complex, class I, B [K06751]
  HLA-C (3107): major histocompatibility complex, class I, C [K06751]
  HLA-DMA (3108): major histocompatibility complex, class II, DM alpha [K06752]
  HLA-DMB (3109): major histocompatibility complex, class II, DM beta [K06752]
  HLA-DOA (3111): major histocompatibility complex, class II, DO alpha [K06752]
  HLA-DOB (3112): major histocompatibility complex, class II, DO beta [K06752]
  HLA-DPA1 (3113): major histocompatibility complex, class II, DP alpha 1 [K06752]
  HLA-DPB1 (3115): major histocompatibility complex, class II, DP beta 1 [K06752]
  HLA-DQA1 (3117): major histocompatibility complex, class II, DQ alpha 1 [K06752]
  HLA-DQA2 (3118): major histocompatibility complex, class II, DQ alpha 2 [K06752]
  HLA-DQB1 (3119): major histocompatibility complex, class II, DQ beta 1 [K06752]
  HLA-DQB2 (3120): major histocompatibility complex, class II, DQ beta 2 [K06752]
  HLA-DRA (3122): major histocompatibility complex, class II, DR alpha [K06752]
  HLA-DRB1 (3123): major histocompatibility complex, class II, DR beta 1 [K06752]
  HLA-DRB3 (3125): major histocompatibility complex, class II, DR beta 3 [K06752]
  HLA-DRB4 (3126): major histocompatibility complex, class II, DR beta 4 [K06752]
  HLA-DRB5 (3127): major histocompatibility complex, class II, DR beta 5 [K06752]
  HLA-E (3133): major histocompatibility complex, class I, E [K06751]
  HLA-F (3134): major histocompatibility complex, class I, F [K06751]
  HLA-G (3135): major histocompatibility complex, class I, G [K06751]
  APAF1 (317): apoptotic peptidase activating factor 1 [K02084]
  HES1 (3280): hes family bHLH transcription factor 1 [K06054]
  ICAM1 (3383): intercellular adhesion molecule 1 [K06490]
  IFNA1 (3439): interferon alpha 1 [K05414]
  IFNA2 (3440): interferon alpha 2 [K05414]
  IFNA4 (3441): interferon alpha 4 [K05414]
  IFNA5 (3442): interferon alpha 5 [K05414]
  IFNA6 (3443): interferon alpha 6 [K05414]
  IFNA7 (3444): interferon alpha 7 [K05414]
  IFNA8 (3445): interferon alpha 8 [K05414]
  IFNA10 (3446): interferon alpha 10 [K05414]
  IFNA13 (3447): interferon alpha 13 [K05414]
  IFNA14 (3448): interferon alpha 14 [K05414]
  IFNA16 (3449): interferon alpha 16 [K05414]
  IFNA17 (3451): interferon alpha 17 [K05414]
  IFNA21 (3452): interferon alpha 21 [K05414]
  IFNAR1 (3454): interferon alpha and beta receptor subunit 1 [K05130]
  IFNAR2 (3455): interferon alpha and beta receptor subunit 2 [K05131]
  IFNB1 (3456): interferon beta 1 [K05415]
  RBPJ (3516): recombination signal binding protein for immunoglobulin kappa J region [K06053]
  FAS (355): Fas cell surface death receptor [K04390]
  IKBKB (3551): inhibitor of nuclear factor kappa B kinase subunit beta [K07209; EC 2.7.11.10]
  IL6 (3569): interleukin 6 [K05405]
  CXCL10 (3627): C-X-C motif chemokine ligand 10 [K12671]
  IRAK1 (3654): interleukin 1 receptor associated kinase 1 [K04730; EC 2.7.11.1]
  IRF3 (3661): interferon regulatory factor 3 [K05411]
  IRF7 (3665): interferon regulatory factor 7 [K09447]
  ITGAL (3683): integrin subunit alpha L [K05718]
  JAK1 (3716): Janus kinase 1 [K11217; EC 2.7.10.2]
  JAK3 (3718): Janus kinase 3 [K11218; EC 2.7.10.2]
  JUN (3725): Jun proto-oncogene, AP-1 transcription factor subunit [K04448]
  ENTPD8 (377841): ectonucleoside triphosphate diphosphohydrolase 8 [K01510; EC 3.6.1.5]
  LYN (4067): LYN proto-oncogene, Src family tyrosine kinase [K05854; EC 2.7.10.2]
  MDM2 (4193): MDM2 proto-oncogene [K06643; EC 2.3.2.27]
  MYC (4609): MYC proto-oncogene, bHLH transcription factor [K04377]
  MYD88 (4615): MYD88 innate immune signal transduction adaptor [K04729]
  GADD45B (4616): growth arrest and DNA damage inducible beta [K04402]
  NEDD4 (4734): NEDD4 E3 ubiquitin protein ligase [K10591; EC 2.3.2.26]
  NFKB1 (4790): nuclear factor kappa B subunit 1 [K02580]
  NFKB2 (4791): nuclear factor kappa B subunit 2 [K04469]
  NFKBIA (4792): NFKB inhibitor alpha [K04734]
  NFKBIB (4793): NFKB inhibitor beta [K02581]
  NFKBIE (4794): NFKB inhibitor epsilon [K05872]
  OAS1 (4938): 2'-5'-oligoadenylate synthetase 1 [K14216; EC 2.7.7.84]
  OAS2 (4939): 2'-5'-oligoadenylate synthetase 2 [K14216; EC 2.7.7.84]
  OAS3 (4940): 2'-5'-oligoadenylate synthetase 3 [K14216; EC 2.7.7.84]
  IRAK4 (51135): interleukin 1 receptor associated kinase 4 [K04733; EC 2.7.11.1]
  POLK (51426): DNA polymerase kappa [K03511; EC 2.7.7.7]
  PIK3CA (5290): phosphatidylinositol-4,5-bisphosphate 3-kinase catalytic subunit alpha [K00922; EC 2.7.1.153]
  PIK3CB (5291): phosphatidylinositol-4,5-bisphosphate 3-kinase catalytic subunit beta [K00922; EC 2.7.1.153]
  PIK3CD (5293): phosphatidylinositol-4,5-bisphosphate 3-kinase catalytic subunit delta [K00922; EC 2.7.1.153]
  PIK3R1 (5295): phosphoinositide-3-kinase regulatory subunit 1 [K02649]
  PIK3R2 (5296): phosphoinositide-3-kinase regulatory subunit 2 [K02649]
  PLCG2 (5336): phospholipase C gamma 2 [K05859; EC 3.1.4.11]
  CYCS (54205): cytochrome c, somatic [K08738]
  TAPBPL (55080): TAP binding protein like [K28445]
  MAPK8 (5599): mitogen-activated protein kinase 8 [K04440; EC 2.7.11.24]
  MAPK11 (5600): mitogen-activated protein kinase 11 [K04441; EC 2.7.11.24]
  MAPK9 (5601): mitogen-activated protein kinase 9 [K04440; EC 2.7.11.24]
  MAPK10 (5602): mitogen-activated protein kinase 10 [K04440; EC 2.7.11.24]
  MAPK13 (5603): mitogen-activated protein kinase 13 [K04441; EC 2.7.11.24]
  MAP2K3 (5606): mitogen-activated protein kinase kinase 3 [K04432; EC 2.7.12.2]
  MAP2K6 (5608): mitogen-activated protein kinase kinase 6 [K04433; EC 2.7.12.2]
  MAP2K7 (5609): mitogen-activated protein kinase kinase 7 [K04431; EC 2.7.12.2]
  EIF2AK2 (5610): eukaryotic translation initiation factor 2 alpha kinase 2 [K16195; EC 2.7.11.1]
  B2M (567): beta-2-microglobulin [K08055]
  PSMC1 (5700): proteasome 26S subunit, ATPase 1 [K03062]
  PSMC2 (5701): proteasome 26S subunit, ATPase 2 [K03061]
  PSMC3 (5702): proteasome 26S subunit, ATPase 3 [K03065]
  PSMC4 (5704): proteasome 26S subunit, ATPase 4 [K03063]
  PSMC5 (5705): proteasome 26S subunit, ATPase 5 [K03066]
  PSMC6 (5706): proteasome 26S subunit, ATPase 6 [K03064]
  PSMD1 (5707): proteasome 26S subunit, non-ATPase 1 [K03032]
  PSMD2 (5708): proteasome 26S subunit ubiquitin receptor, non-ATPase 2 [K03028]
  PSMD3 (5709): proteasome 26S subunit, non-ATPase 3 [K03033]
  PSMD4 (5710): proteasome 26S subunit ubiquitin receptor, non-ATPase 4 [K03029]
  PSMD7 (5713): proteasome 26S subunit, non-ATPase 7 [K03038]
  PSMD8 (5714): proteasome 26S subunit, non-ATPase 8 [K03031]
  PSMD11 (5717): proteasome 26S subunit, non-ATPase 11 [K03036]
  PSMD12 (5718): proteasome 26S subunit, non-ATPase 12 [K03035]
  PSMD13 (5719): proteasome 26S subunit, non-ATPase 13 [K03039]
  MAVS (57506): mitochondrial antiviral signaling protein [K12648]
  BAK1 (578): BCL2 antagonist/killer 1 [K14021]
  BAX (581): BCL2 associated X, apoptosis regulator [K02159]
  RAC1 (5879): Rac family small GTPase 1 [K04392]
  RB1 (5925): RB transcriptional corepressor 1 [K06618]
  CCND1 (595): cyclin D1 [K04503]
  BCL2 (596): BCL2 apoptosis regulator [K02161]
  RELA (5970): RELA proto-oncogene, NF-kB subunit [K04735]
  RELB (5971): RELB proto-oncogene, NF-kB subunit [K09253]
  MAPK12 (6300): mitogen-activated protein kinase 12 [K04441; EC 2.7.11.24]
  BID (637): BH3 interacting domain death agonist [K04726]
  MAP2K4 (6416): mitogen-activated protein kinase kinase 4 [K04430; EC 2.7.12.2]
  SKP2 (6502): S-phase kinase associated protein 2 [K03875]
  STAT1 (6772): signal transducer and activator of transcription 1 [K11220]
  STAT2 (6773): signal transducer and activator of transcription 2 [K11221]
  STAT3 (6774): signal transducer and activator of transcription 3 [K04692]
  SYK (6850): spleen associated tyrosine kinase [K05855; EC 2.7.10.2]
  MAP3K7 (6885): mitogen-activated protein kinase kinase kinase 7 [K04427; EC 2.7.11.25]
  TAP1 (6890): transporter 1, ATP binding cassette subfamily B member [K05653; EC 7.4.2.14]
  TAP2 (6891): transporter 2, ATP binding cassette subfamily B member [K05654; EC 7.4.2.14]
  TAPBP (6892): TAP binding protein [K08058]
  BTK (695): Bruton tyrosine kinase [K07370; EC 2.7.10.2]
  TLR2 (7097): toll like receptor 2 [K10159]
  TNF (7124): tumor necrosis factor [K03156]
  TNFAIP3 (7128): TNF alpha induced protein 3 [K11859; EC 3.4.19.12]
  TP53 (7157): tumor protein p53 [K04451]
  TRAF2 (7186): TNF receptor associated factor 2 [K03173; EC 2.3.2.27]
  TRAF3 (7187): TNF receptor associated factor 3 [K03174]
  TRAF5 (7188): TNF receptor associated factor 5 [K09849]
  TRAF6 (7189): TNF receptor associated factor 6 [K03175; EC 2.3.2.27]
  TYK2 (7297): tyrosine kinase 2 [K11219; EC 2.7.10.2]
  VIM (7431): vimentin [K07606]
  USP7 (7874): ubiquitin specific peptidase 7 [K11838; EC 3.4.19.12]
  SAP30L (79685): SAP30 like [K19202]
  SEM1 (7979): SEM1 26S proteasome subunit [K10881]
  CALR (811): calreticulin [K08057]
  CASP3 (836): caspase 3 [K02187; EC 3.4.22.56]
  CASP8 (841): caspase 8 [K04398; EC 3.4.22.61]
  CASP9 (842): caspase 9 [K04399; EC 3.4.22.62]
  PIK3R3 (8503): phosphoinositide-3-kinase regulatory subunit 3 [K02649]
  IKBKG (8517): inhibitor of nuclear factor kappa B kinase regulatory subunit gamma [K07210]
  RUNX3 (864): RUNX family transcription factor 3 [K09279]
  TRADD (8717): TNFRSF1A associated via death domain [K03171]
  RIPK1 (8737): receptor interacting serine/threonine kinase 1 [K02861; EC 2.7.11.1]
  FADD (8772): Fas associated via death domain [K02373]
  SAP30 (8819): Sin3A associated protein 30 [K19202]
  CCNA2 (890): cyclin A2 [K06627]
  CCNA1 (8900): cyclin A1 [K06627]
  CCND2 (894): cyclin D2 [K10151]
  CCND3 (896): cyclin D3 [K10152]
  CCNE1 (898): cyclin E1 [K06626]
  MAP3K14 (9020): mitogen-activated protein kinase kinase kinase 14 [K04466; EC 2.7.11.25]
  CCNE2 (9134): cyclin E2 [K06626]
  CD3D (915): CD3 delta subunit of T-cell receptor complex [K06450]
  CD3E (916): CD3 epsilon subunit of T-cell receptor complex [K06451]
  CD3G (917): CD3 gamma subunit of T-cell receptor complex [K06452]
  CD247 (919): CD247 molecule [K06453]
  CD19 (930): CD19 molecule [K06465]
  ENTPD1 (953): ectonucleoside triphosphate diphosphohydrolase 1 [K01510; EC 3.6.1.5]
  CIRSR (9541): corepressor of RBPJ and splicing regulator [K06066]
  ENTPD3 (956): ectonucleoside triphosphate diphosphohydrolase 3 [K01510; EC 3.6.1.5]
  CD40 (958): CD40 molecule [K03160]
  CD44 (960): CD44 molecule (IN blood group) [K06256]
  NCOR2 (9612): nuclear receptor corepressor 2 [K06065]
  ISG15 (9636): ISG15 ubiquitin like modifier [K12159]
  IKBKE (9641): inhibitor of nuclear factor kappa B kinase subunit epsilon [K07211; EC 2.7.11.10]
  CD58 (965): CD58 molecule [K06492]
  PSMD6 (9861): proteasome 26S subunit, non-ATPase 6 [K03037]

## Compounds on the reference map, across all species
Calcium cation; D-myo-Inositol 1,4,5-trisphosphate; Phosphatidylinositol-3,4,5-trisphosphate

## Network elements
  EBV EBNA1 to p53-mediated transcription (N00223): EBNA1 -| USP7 -> TP53 => (CDKN1A,GADD45,BAX,BAK1,DDB2,POLK)
  EBV EBNALP RBP-Jk-mediated transcription (N00224): EBNALP -> EBNA2 == SNW1 -> RBPJ => LMP1
  EBV EBNA2 to RBP-Jk-mediated transcription (N00225): EBNA2 == SNW1 -> RBPJ => (LMP1,CR2,HES1,FCER2,RUNX3,MYC)
  EBV EBNA3A/3B/3C to RBP-Jk-mediated transcription (N00226): (EBNA3A,EBNA3B,EBNA3C) -| RBPJ => LMP1
  EBV EBNA3C to intrinsic apoptotic pathway (N00262): EBNA3C -| BCL2L11
  EBV EBNA3C to p53-mediated transcription (N00263): EBNA3C -> MDM2 -| TP53 => (CDKN1A,GADD45,BAX,BAK1,DDB2,POLK)
  EBV EBNA3C to p27-Cell cycle G1/S (N00264): EBNA3C -> SKP2 -| CDKN1B -| ((CCNA,CCNE)+CDK2) -> RB1 // E2F
  EBV LMP1 to NFKB signaling pathway (N00265): LMP1 -> (TRADD+TRAF6) -> (TAB1/2+TAK1) -> IKK -> NFKBIA -> NFKB
  EBV LMP2A to PI3K signaling pathway (N00266): LMP2A -> (LYN,SYK) -> PI3K
  EBV BPLF1 to TLR2/4-NFKB signaling pathway (N00466): BPLF1 -| (TRAF6+TAK1+(TAB1,TAB2))
  EBV BPLF1 to TLR2/4-NFKB signaling pathway (N00467): BPLF1 -| IKK
  EBV BPLF1 to TLR2/4-NFKB signaling pathway (N00468): BPLF1 -| NFKBIA
  EBV BGLF4 to RIG-I-like receptor signaling pathway (N00470): BGLF4 -| IRF3
  EBV LMP2A/2B to IFN signaling pathway (N00471): (LMP2A,LMP2B) -| (IFNAR1+IFNAR2)
  EBV LMP1 to IFN signaling pathway (N00472): LMP1 -| TYK2
  EBV BGLF4 to IFN signaling pathway (N00473): BGLF4 -| (STAT1+STAT2+IRF9)
  EBV BHRF1 to intrinsic apoptotic pathway (N00474): BHRF1 -| BCL2L11
  EBV BHRF1 to intrinsic apoptotic pathway (N00475): BHRF1 -> BCL2
  EBV BHRF1 to intrinsic apoptotic pathway (N00476): BHRF1 -| BAK1
  EBV BHRF1 to crosstalk between extrinsic and intrinsic apoptotic pathways (N00477): BHRF1 -| BID
  EBV BARF1 to intrinsic apoptotic pathway (N00478): BARF1 -> BCL2 -| (BAX,BAK1) -> CYCS == APAF1 -> CASP9 -> CASP3
  EBV BNLF2a to antigen processing and presentation by MHC class I molecules (N00479): BNLF2A -| TAP1/2
  EBV BILF1 to antigen processing and presentation by MHC class I molecules (N00480): BILF1 -| MHCI
  EBV BZLF1 to p53-mediated transcription (N00481): BZLF1 -| TP53 => (CDKN1A,GADD45,BAX,BAK1,DDB2,POLK)
  EBV EBNA3C to p27-Cell cycle G1/S (N00482): EBNA3C -> ((CCNA,CCNE)+CDK2) -> RB1 // E2F
  EBV EBNA3C to cell cycle G1/S (N00483): EBNA3C -> (CCND+CDK4/6) -> RB1 // E2F
  EBV EBNA3C to cell cycle G1/S (N00484): EBNA3C -> SKP2 -> RB1 // E2F
  EBV LMP1 to PI3K signaling pathway (N00485): LMP1 -> (TRAF3,TRAF5) -> PI3K
  EBV LMP1 to Jak-STAT signaling pathway (N00486): LMP1 -> JAK3 -> (STAT3+STAT1)
  EBV LMP2A to BCR signaling pathway (N00488): (LMP2A+NEDD4) -| (LYN,SYK)

## Diseases
  Infectious mononucleosis; Epstein-Barr virus (EBV) infection (H00367)

## Related pathways
  Proteasome; MAPK signaling pathway; Calcium signaling pathway; NF-kappa B signaling pathway; Cell cycle; p53 signaling pathway; Apoptosis; Antigen processing and presentation; Toll-like receptor signaling pathway; RIG-I-like receptor signaling pathway; JAK-STAT signaling pathway; B cell receptor signaling pathway

## References
  Young LS and Rickinson AB. Epstein-Barr virus: 40 years on. Nat Rev Cancer 4:757-68 (2004) doi:10.1038/nrc1452
  Saha A and Robertson ES. Epstein-Barr virus-associated B-cell lymphomas: pathogenesis and clinical outcomes. Clin Cancer Res 17:3056-63 (2011) doi:10.1158/1078-0432.CCR-10-2578
  Ning S. Innate immune modulation in EBV infection. Herpesviridae 2:1 (2011) doi:10.1186/2042-4280-2-1
  Stanfield BA and Luftig MA. Recent advances in understanding Epstein-Barr virus. F1000Res 6:386 (2017) doi:10.12688/f1000research.10591.1
  van Gent M et al. Epstein-Barr virus large tegument protein BPLF1 contributes to innate immune evasion through interference with toll-like receptor signaling. PLoS Pathog 10:e1003960 (2014) doi:10.1371/journal.ppat.1003960
  Rajsbaum R and Garcia-Sastre A. Viral evasion mechanisms of early antiviral responses involving regulation of ubiquitin pathways. Trends Microbiol 21:421-9 (2013) doi:10.1016/j.tim.2013.06.006
  Hoffmann HH et al. Interferons and viruses: an evolutionary arms race of molecular interactions. Trends Immunol 36:124-38 (2015) doi:10.1016/j.it.2015.01.004
  Spender LC and Inman GJ. Inhibition of germinal centre apoptotic programmes by epstein-barr virus. Adv Hematol 2011:829525 (2011) doi:10.1155/2011/829525
  Fu Q et al. Epstein-Barr virus interactions with the Bcl-2 protein family and apoptosis in human tumor cells. J Zhejiang Univ Sci B 14:8-24 (2013) doi:10.1631/jzus.B1200189
  Wang Y et al. The regulatory role of protein phosphorylation in human gammaherpesvirus associated cancers. Virol Sin 32:357-368 (2017) doi:10.1007/s12250-017-4081-9
  Melchjorsen J. Learning from the messengers: innate sensing of viruses and cytokine regulation of immunity - clues for treatments and vaccines. Viruses 5:470-527 (2013) doi:10.3390/v5020470
  Hansen TH and Bouvier M. MHC class I antigen presentation: learning from viral evasion strategies. Nat Rev Immunol 9:503-13 (2009) doi:10.1038/nri2575
  Ressing ME et al. Epstein-Barr virus evasion of CD8(+) and CD4(+) T cell immunity via concerted actions of multiple gene products. Semin Cancer Biol 18:397-408 (2008) doi:10.1016/j.semcancer.2008.10.008
  Horst D et al. Viral evasion of T cell immunity: ancient mechanisms offering new applications. Curr Opin Immunol 23:96-103 (2011) doi:10.1016/j.coi.2010.11.005
  Ghosh Roy S et al. Epigenetic Impact on EBV Associated B-Cell Lymphomagenesis. Biomolecules 6:46 (2016) doi:10.3390/biom6040046
  Dawson CW et al. The role of the EBV-encoded latent membrane proteins LMP1 and LMP2 in the pathogenesis of nasopharyngeal carcinoma (NPC). Semin Cancer Biol 22:144-53 (2012) doi:10.1016/j.semcancer.2012.01.004
  Cai Q et al. Epstein-Barr virus-positive T/NK-cell lymphoproliferative disorders. Exp Mol Med 47:e133 (2015) doi:10.1038/emm.2014.105
  Zheng H et al. Role of Epstein-Barr virus encoded latent membrane protein 1 in the carcinogenesis of nasopharyngeal carcinoma. Cell Mol Immunol 4:185-96 (2007)
  Ersing I et al. NF-kappaB and IRF7 pathway activation by Epstein-Barr virus Latent Membrane Protein 1. Viruses 5:1587-606 (2013) doi:10.3390/v5061587
  Wang LW et al. Epstein-Barr Virus LMP1-Mediated Oncogenicity. J Virol 91:e01718-16 (2017) doi:10.1128/JVI.01718-16
  Mori N et al. Repression of Smad-dependent transforming growth factor-beta signaling by Epstein-Barr virus latent membrane protein 1 through nuclear factor-kappaB. Int J Cancer 105:661-8 (2003) doi:10.1002/ijc.11146
  Edwards RH et al. Changes in expression induced by Epstein-Barr Virus LMP1-CTAR1: potential role of bcl3. MBio 6:e00441-15 (2015) doi:10.1128/mBio.00441-15
  Thorley-Lawson DA. Epstein-Barr virus: exploiting the immune system. Nat Rev Immunol 1:75-82 (2001) doi:10.1038/35095584
  Eliopoulos AG and Young LS. LMP1 structure and signal transduction. Semin Cancer Biol 11:435-44 (2001) doi:10.1006/scbi.2001.0410
  Holowaty MN et al. Protein interaction domains of the ubiquitin-specific protease, USP7/HAUSP. J Biol Chem 278:47753-61 (2003) doi:10.1074/jbc.M307200200
  Kang H et al. Emerging biomarkers in head and neck cancer in the era of genomics. Nat Rev Clin Oncol 12:11-26 (2015) doi:10.1038/nrclinonc.2014.192
  Tornesello ML et al. Human Oncoviruses and p53 Tumor Suppressor Pathway Deregulation at the Origin of Human Cancers. Cancers (Basel) 10:213 (2018) doi:10.3390/cancers10070213
  Sato Y et al. Degradation of phosphorylated p53 by viral protein-ECS E3 ligase complex. PLoS Pathog 5:e1000530 (2009) doi:10.1371/journal.ppat.1000530
  Saha A et al. Epstein-Barr virus nuclear antigen 3C augments Mdm2-mediated p53 ubiquitination and degradation by deubiquitinating Mdm2. J Virol 83:4652-69 (2009) doi:10.1128/JVI.02408-08
  Yi F et al. Epstein-Barr virus nuclear antigen 3C targets p53 and modulates its transcriptional and apoptotic activities. Virology 388:236-47 (2009) doi:10.1016/j.virol.2009.03.027
  Kumar P et al. Deregulation of the cell cycle machinery by Epstein-Barr virus nuclear antigen 3C. Future Virol 4:79-91 (2009) doi:10.2217/17460794.4.1.79
  Longnecker R. Epstein-Barr virus latency: LMP2, a regulator or means for Epstein-Barr virus persistence? Adv Cancer Res 79:175-200 (2000) doi:10.1016/s0065-230x(00)79006-3
  El-Sharkawy A et al. Epstein-Barr Virus-Associated Malignancies: Roles of Viral Oncoproteins in Carcinogenesis. Front Oncol 8:265 (2018) doi:10.3389/fonc.2018.00265
  Dolcetti R and Masucci MG. Epstein-Barr virus: induction and control of cell transformation. J Cell Physiol 196:207-18 (2003) doi:10.1002/jcp.10263
  Saha A et al. Epstein-Barr virus nuclear antigen 3C facilitates G1-S transition by stabilizing and enhancing the function of cyclin D1. PLoS Pathog 7:e1001275 (2011) doi:10.1371/journal.ppat.1001275
